11 reactions in ModelSEED biochemistry, ordered through shared intermediates.

1. unnamed reaction (rxn42060): 2 NADPH + 3 H+ + D-methylmalonyl-CoA + Long-Chain-Acyl-ACPs <=> H2O + 2 NADP + CoA + CO2 + mycocerosyl-MAS
2. unnamed reaction (rxn47562): 2 mycocerosyl-MAS + Phenolphthiocerols <=> 2 ACP + CPD-18669
3. unnamed reaction (rxn47063): dTDP-rhamnose + CPD-18669 <=> H+ + dTDP + CPD-18680
4. unnamed reaction (rxn41536): S-Adenosyl-L-methionine + CPD-18680 <=> S-Adenosyl-homocysteine + H+ + CPD-18679. EC 2.1.1.M13
5. unnamed reaction (rxn48338): dTDP-rhamnose + CPD-18679 <=> H+ + dTDP + CPD-18681
6. unnamed reaction (rxn43022): GDP-beta-L-fucose + CPD-18681 <=> GDP + H+ + CPD-18682. EC 2.4.1.M5
7. unnamed reaction (rxn46840): S-Adenosyl-L-methionine + CPD-18682 <=> S-Adenosyl-homocysteine + H+ + CPD-18683
8. unnamed reaction (rxn41281): S-Adenosyl-L-methionine + CPD-18683 <=> S-Adenosyl-homocysteine + H+ + CPD-18684. EC 2.1.1.M15
9. unnamed reaction (rxn43093): S-Adenosyl-L-methionine + CPD-18684 <=> S-Adenosyl-homocysteine + H+ + CPD-18579. EC 2.1.1.M16
10. unnamed reaction (rxn48076): ATP + H+ + Long-Chain-Fatty-Acids <=> PPi + Long-chain-fatty-acyl-AMPs
11. unnamed reaction (rxn41344): ACP + Long-chain-fatty-acyl-AMPs <=> AMP + H+

Name of this MetaCyc pathway: dimycocerosyl triglycosyl phenolphthiocerol biosynthesis
Classes: Fatty Acid and Lipid Biosynthesis